RUSC2
Organism: Homo sapiens
Identifier: Q8N2Y8
Protein name: AP-4 complex accessory subunit RUSC2

Regulation collected from pathway and interaction resources:
AR (Androgen receptor) regulates transcription of RUSC2 [HTRIdb; PMID 20610535]
Binding partners, no direction known: DLST [HPRD, SPIKE; PMID 16169070]; GOLGA2 [DOMINO, HPRD, Lit-BM-17, SPIKE; PMID 15796781]; MAGEC1 [HPRD, SPIKE; PMID 17137291, 17145710]; RAB1A [DOMINO, Lit-BM-17, SPIKE; PMID 15796781]; RAB1B [DOMINO, HPRD, Lit-BM-17, SPIKE; PMID 15796781]; SRPRA [HPRD, SPIKE; PMID 16169070]

Intercellular roles and location: intracellular, plasma membrane, transmembrane